Drug: Namodenoson (USAN/INN)
KEGG drug D11128

## Properties
  Formula: C18H18ClIN6O4
  Exact mass: 544.0123
  Mol weight: 544.73

## Efficacy
  Anti-inflammatory, Antineoplastic

## Targets
  ADORA3

## Pathways of the targets
  cGMP-PKG signaling pathway (hsa04022)
  Neuroactive ligand-receptor interaction (hsa04080)

## Classification
  Target-based classification of drugs > G Protein-coupled receptors > Rhodopsin family > Adenosine > ADORA3

## Comment
  Treatment of hepatocellular carcinoma and nonalcoholic steatohepatitis

## Cross-references
  CAS: 163042-96-4
  PubChem: 376219052
  PDB-CCD: XS0[PDBj]
